MNXR203129: reaction in the MetaNetX namespace

Reaction: 2,4,6-trinitrotoluene + NADPH = NADP(+) + 4-methyl-1,3,5-trinitrocyclohexa-2,4-dien-1-ide
Mass and charge balanced.
Compounds:
- 2,4,6-trinitrotoluene (MNXM1094296; chebi:46053), C7H5N3O6, charge 0, SMILES CC1=C([N+](=O)[O-])C=C([N+](=O)[O-])C=C1[N+](=O)[O-]
- NADPH (MNXM738702; chebi:57783), C21H26N7O17P3, charge -4, SMILES NC(=O)C1=CN([C@@H]2O[C@H](COP(=O)([O-])OP(=O)([O-])OC[C@H]3O[C@@H](N4C=NC5=C4N=CN=C5N)[C@H](OP(=O)([O-])[O-])[C@@H]3O)[C@@H](O)[C@H]2O)C=CC1
- NADP(+) (MNXM5; chebi:58349), C21H25N7O17P3, charge -3, SMILES NC(=O)C1=CC=C[N+]([C@@H]2O[C@H](COP(=O)([O-])OP(=O)([O-])OC[C@H]3O[C@@H](N4C=NC5=C4N=CN=C5N)[C@H](OP(=O)([O-])[O-])[C@@H]3O)[C@@H](O)[C@H]2O)=C1
- 4-methyl-1,3,5-trinitrocyclohexa-2,4-dien-1-ide (MNXM87346; chebi:231448), C7H6N3O6, charge -1, SMILES CC1=C([N+](=O)[O-])C[C-]([N+](=O)[O-])C=C1[N+](=O)[O-]

The same reaction in each source database:
- Rhea 80171: 2,4,6-trinitrotoluene + NADPH = 4-methyl-1,3,5-trinitrocyclohexa-2,4-dien-1-ide + NADP(+)
